Text mining of the figure suggests these Homo sapiens genes: PTEN, VHL, KIF3A, PML, ABCA1, INSIG1, SCAP

Caption: Tumor suppressors are in blue boxes with thick lines. Primary cilia, supported by VHL, Tg737, and Kif3a, are lost after transformation resulting in loss of their tumor suppressive function as a WNT rheostat and leading to enforced SREBP transcriptional activity. Wild type p53 suppresses the mevalonate by transcription of Abca1, a retrograde transporter of cholesterol that can suppress SREBP maturation. Certain p53 mutations may increase mSREBP activity through direct interaction. PTEN dampens PI3K-AKT-mTORC1 signaling, and thus mTORC1-mediated SREBP maturation; however, co-deletion of PTEN and the tumor suppressor PML is required in prostate cancer to promote the lipogenic SREBP program.
Paper: Targeting the Mevalonate Pathway in Cancer. Dennis Juarez, et al. Trends Cancer. ;7(6):525-540. PMC8137523, F4
Pathway figure: Tumor suppressors act as a checkpoint for mevalonate pathway flux by suppressing SREBP activity
